A KEGG ortholog group

Functional classification:
KEGG Orthology (KO) > Brite Hierarchies > Protein families: signaling and cellular processes > Lectins
Lectins > S-type lectins (Galectins)

The ortholog described above: galectin-4
KEGG ortholog K10091
Symbol: LGALS4

Genes in model organisms:
Homo sapiens (human): LGALS4
Mus musculus (house mouse): Lgals4
Rattus norvegicus (rat): Lgals4

References:
Rechreche H et al. Cloning and expression of the mRNA of human galectin-4, an S-type lectin down-regulated in colorectal cancer. Eur J Biochem 248:225-30 (1997) PMID:9310382
